Drug: Halofantrine hydrochloride (USAN)
KEGG drug D02485
Also called: Halfan (TN)

## Properties
Formula: C26H30Cl2F3NO. HCl
Exact mass: 535.1423
Mol weight: 536.88

## Efficacy
Antimalarial

## Interactions
CYP inhibition: CYP2D6

## Class
Metabolizing enzyme inhibitor
DG01645  CYP2D6 inhibitor

## Classification
Anatomical Therapeutic Chemical (ATC) classification > P ANTIPARASITIC PRODUCTS, INSECTICIDES AND REPELLENTS > P01 ANTIPROTOZOALS > P01B ANTIMALARIALS > P01BX Other antimalarials > P01BX01 Halofantrine
Drug groups > Metabolizing enzyme inhibitor > DG01645  CYP2D6 inhibitor > DG01021  Halofantrine
Antimicrobials > Antiparasitics > Antmalarials > Other antimalarials
Drug metabolizing enzymes and transporters [br08309.html] > Drug metabolizing enzymes

## Comment
ATC code: P01BX01
Chemical structure group: DG01021

## Cross-references
CAS: 36167-63-2
PubChem: 17396664
LigandBox: D02485
J-GLOBAL: J321.691H
